Ortholog: 3-sulfolactaldehyde dehydrogenase
KEGG ortholog K28635
EC: 1.2.1.97

Reactions catalysed:
(2S)-3-Sulfolactaldehyde + NAD+ + H2O <=> (S)-3-Sulfolactate + NADH + H+ (R11677)
(2S)-3-Sulfolactaldehyde + NADP+ + H2O <=> (S)-3-Sulfolactate + NADPH + H+ (R11678)

Pathways:
Sulfoquinovose metabolism (map00566)
Metabolic pathways (map01100)

Modules:
Sulfoquinovose degradation, sulfoglycolytic Entner-Doudoroff pathway, sulfoquinovose => (S)-3-sulfolactate (M01050)

Functional classification:
Enzymes > 1. Oxidoreductases > 1.2  Acting on the aldehyde or oxo group of donors > 1.2.1  With NAD+ or NADP+ as acceptor > 1.2.1.97  3-sulfolactaldehyde dehydrogenase

Cross-references:
COG: COG1012

References:
Felux AK et al. Entner-Doudoroff pathway for sulfoquinovose degradation in Pseudomonas putida SQ1. Proc Natl Acad Sci U S A 112:E4298-305 (2015) PMID:26195800
Liu Y et al. A transaldolase-dependent sulfoglycolysis pathway in Bacillus megaterium DSM 1804. Biochem Biophys Res Commun 533:1109-1114 (2020) PMID:33036753
